benzoyl-β-D-glucopyranose biosynthesis

Organisms with evidence: Arabidopsis thaliana, Avena strigosa
Source: PlantCyc 17.0

Identifier: PWY-7468
Pathway class: Phenylpropanoid Derivative Biosynthesis
Linked pathways: benzoyl-β-D-glucopyranose -> avenacin A-2 biosynthesis; benzoate -> benzoate biosynthesis I (CoA-dependent, β-oxidative)
Expected taxonomic range: Magnoliopsida
References: PMID 16995908, 22639586, 21876149, 21443624, 20835386, 10536024, 15148404, 20040536, 23532069, 23258535

Summary:
Avenacins are triterpene glucosides which act as phytoalexins and allelopathic agents conferring resistance against soil-borne pathogens and influencing the development of close neighbors [PMID 10536024, 16995908]. The occurrence of the phytoalexic avenacins appears to be restricted to the genus Avena which is an expression of a highly specialized defense biochemistry. In general, triterpenes are valued compounds with a wide range of commercial applications and because of that in the focus of metabolic engineering. One of the major goals is to re-introduce lost traits of resistance into cultivated crops [PMID 22639586]. As a general rule genes in plant biochemical pathways, unlike bacterial biochemical pathways, have been regarded as unlinked. However, the avenacin biosynthesis appears to be carried out by an avenacin biosynthetic gene cluster which implies a high degree of coordination regarding avenacin synthesis, transport and sequestration, all of which must be precisely orchestrated in time and space between different cell organelles and compartments [PMID 21876149, 15148404, 21443624, 20040536]. The formation of benzoyl-β-D-glucopyranose (this pathway) as acyl-donor is critical for the biosynthesis of avenacin A-2 (see avenacin A-2 biosynthesis) and the other benzoate acylated avenacin, i.e. avenacin B-2. It has been demonstrated that the C-21 acylation of the avenacin skeleton is pivotal for the biological activity of this antimicrobial agent [PMID 20835386]. The glucosylation of benzoate is catalyzed by two glucosyltransferases, SAD10 (UGT74H5) and UGT74H6 which are capable to glucosylate both anthranilate and benzoate. SAD10 appears to be included in the avenacin biosynthetic gene cluster but UGT74H6, although catalyzing the same reaction, albeit with lower efficiency, may have other or additional biochemical functions in Avena [PMID 23258535]. Co-expression of three SAD gens, i.e. SAD9 (anthranilate N-methyltransferase), SAD10 (N-methylanthranilate glucosyltransferase) and SAD7 (des-acyl avenacin A acyltransferase) demonstrated that those SAD genes are involved in consecutive steps of the acylation of avenacin and that a loss of any of them resulted in enhanced disease susceptibility of the respective mutant [PMID 23532069].

Steps:
1. benzoate + UDP-α-D-glucose => benzoyl-β-D-glucopyranose + UDP (EC 2.4.1; RXN-11660)
   enzyme: benzoate glucosyltransferase [Arabidopsis thaliana], encoded by UGT74F1 (AT2G43840); evidence: PMID 12475971, 15352060, 18385129, 18248508. Note: UGT74F1 is a glucosyltransferase that acts on benzoate and salicylate [PMID 17085977, 11641410]. It also appears to act on anthranilate, quercetin, and 4-aminobenzoate. A closely related enzyme in Arabidopsis, UGT74F2 seems to possess many over-lapping activities, but, it appears to be expressed at a higher level, and does have some biochemical differences. For instance, while UGT74F2 can catalyze the formation of SGE and SAG in vitro, UGT74F1 only appears to promote the formation of SAG. There is in vivo evidence for its participation in salicylic acid modification based on the reduction of SAG observed in a ugt74f1 mutant. To date, the subcellular localization and precise biological function of UGT74F1 remain unknown, but, given its ability to act upon several different substrates, it may be involved in multiple biochemical pathways in planta.
   enzyme: Glyma.08G125600 [Glycine max], encoded by Glyma.08G125600
   enzyme: benzoate glucosyltransferase [Arabidopsis thaliana], encoded by UGT74F2 (AT2G43820); evidence: PMID 12475971, 18385129, 18248508. Note: UGT74F2 is a glucosyltransferase that acts on benzoate and salicylate [PMID 17085977, 11641410]. It also appears to act on anthranilate and 4-aminobenzoate. A closely related enzyme in Arabidopsis, UGT74F1 seems to possess many over-lapping activities, but, it appears to be expressed at a lower level, and does have some biochemical differences. For instance, while UGT74F2 can catalyze the formation of SGE and SAG in vitro, UGT74F1 only appears to promote the formation of SAG. Transcript levels for UGT74F2 are increased in seedlings exposed to salicylate and abscisic acid, but decreased in responde to gibberellic acid. To date, the subcellular localization and precise biological function of UGT74F2 remain unknown, but, given its ability to act upon several different substrates, it may be involved in multiple biochemical pathways in planta. There is in vivo evidence for its participation in salicylic acid modification based on the reduction of SGE and SAG observed in a ugt74f2 mutant.
   enzyme: UDP-glucose: benzoate glucosyltransferase [Avena strigosa], encoded by UGT74H6; evidence: PMID 23258535. Note: The cDNA encoding a UDP-glucose: benzoate glucosyltransferase (UGT74H6) was identified utilizing the EST collection established from roots of Avena strigosa. The gene was recombinant expressed in E. coli, purified to homogeneity and its catalytic properties determined. It was demonstrated that UGT74H6 catalyzed the glucosylation of benzoate forming benzoyl-β-D-glucopyranose and utilizing the glucose donor UDP-α-D-glucose in the process. The enzyme was also able to convert N-methylanthranilate to N-methylanthraniloyl-β-D-glucopyranose using UDP-α-D-glucose as glucose donor. The biochemical and genetic data indicate the involvement of UGT74H6 in the avenacin biosynthetic pathway(s) with focus on the avenacins acylated with benzoate, i.e. avenacin A-2 and avenacin B-2. Since UGT74H6 also glucosylated N-methylanthranilate to yield N-methylanthraniloyl-β-D-glucopyranose it may also be involved and functionally redundant to the major N-methylanthranilate glucosyltransferase (UGT74H5) generating the N-methylanthranilate acylated avenacins.
   enzyme: enzyme [Lotus japonicus], encoded by Lj4g0022296

Genes (5): UGT74F1, Glyma.08G125600, UGT74F2, UGT74H6, Lj4g0022296
